A KEGG ortholog group

[Functional classification]
  KEGG Orthology (KO) > Brite Hierarchies > Protein families: genetic information processing > DNA repair and recombination proteins
  Enzymes > 3. Hydrolases > 3.1  Acting on ester bonds > 3.1.11  Exodeoxyribonucleases producing 5'-phosphomonoesters > 3.1.11.2  exodeoxyribonuclease III
  DNA repair and recombination proteins > Eukaryotic type > SSBR (single strand breaks repair) > BER (base exicision repair) > AP endonucleases

Name of this ortholog: AP endonuclease 2
KEGG ortholog K10772
Symbol: APEX2
EC: 3.1.11.2

[Genes in model organisms]
  Homo sapiens (human): APEX2
  Mus musculus (house mouse): Apex2
  Saccharomyces cerevisiae (budding yeast): APN2
  Arabidopsis thaliana (thale cress): AT4G36050
  Rattus norvegicus (rat): Apex2l1, Apex2
  Danio rerio (zebrafish): apex2
  Schizosaccharomyces pombe (fission yeast): apn2
  Oryza sativa japonica (Japanese rice): 4347697

[Cross-references]
  GO: 0008296 0003906

[References]
  Burkovics P et al. Role of PCNA-dependent stimulation of 3'-phosphodiesterase and 3'-5' exonuclease activities of human Ape2 in repair of oxidative DNA damage. Nucleic Acids Res 37:4247-55 (2009) doi:10.1093/nar/gkp357
  Fraser JL et al. Fission yeast Uve1 and Apn2 function in distinct oxidative damage repair pathways in vivo. DNA Repair (Amst) 2:1253-67 (2003) doi:10.1016/j.dnarep.2003.08.005
  Dan Y et al. Altered gene expression profiles and higher frequency of spontaneous DNA strand breaks in APEX2-null thymus. DNA Repair (Amst) 7:1437-54 (2008) doi:10.1016/j.dnarep.2008.05.003
